MNXR164989: heme o synthase

Reaction: diphosphate + ferroheme oP2 = heme b + (2E,6E,10E)-geranylgeranyl diphosphate + H2O
Mass and charge balanced.
Compounds:
- diphosphate (MNXM11; chebi:33019), HO7P2, charge -3, SMILES [H]OP(=O)([O-])OP(=O)([O-])[O-]
- ferroheme oP2 (MNXM819453; metacycM:CPD-22272), C54H64FeN4O5, charge -2, SMILES C=CC1=C(C)C2=[N+]3C1=CC1=C(C)C(CCC(=O)[O-])=C4C=C5C(CCC(=O)[O-])=C(C)C6=[N+]5[Fe-2]3(N3C(=C6)C(C)=C([C@@H](O)CC/C=C(\C)CC/C=C(\C)CC/C=C(\C)CCC=C(C)C)C3=C2)N14
- heme b (MNXM249; chebi:60344), C34H30FeN4O4, charge -2, SMILES C=CC1=C(C)C2=CC3=C(C=C)C(C)=C4C=C5C(C)=C(CCC(=O)[O-])C6=[N+]5[Fe-2]5(N7C(=CC1=[N+]25)C(C)=C(CCC(=O)[O-])C7=C6)N43
- (2E,6E,10E)-geranylgeranyl diphosphate (MNXM728266; chebi:58756), C20H33O7P2, charge -3, SMILES CC(C)=CCC/C(C)=C/CC/C(C)=C/CC/C(C)=C/COP(=O)([O-])OP(=O)([O-])[O-]
- H2O (WATER; mnx:WATER), H2O, charge 0, SMILES [H]O[H]
EC numbers: 2.5.1.141 (heme o synthase)

The same reaction in each source database:
- MetaCyc RXN-20645: protoheme + geranylgeranyl diphosphate + H2O => ferroheme oP2 + diphosphate
